The molecular mechanism of ER stress response triggered by arrested axonal transport
A Persistent Stress Response to Impeded Axonal Transport Leads to Accumulation of Amyloid-β in the Endoplasmic Reticulum, and Is a Probable Cause of Sporadic Alzheimer's Disease. Virgil Muresan, et al. Neurodegener Dis. 2012 Apr;10(1-4):60-63. PMC3363352, F1

The molecular mechanism of ER stress response triggered by arrested axonal transport. a The complex APP:Fe65:kinesin-1, normally targeted to neurites, accumulates at the ER when transport is arrested. b Recruitment of active JNK kinase complex by kinesin-1 leads to phosphorylation of APP. c Phosphorylated APP is cleaved by the amyloidogenic pathway to release Aβ into the ER lumen, and Fe65 into the cytoplasm. Fe65 then translocates into the nucleus, forming a transcriptionally active complex with Tip60 that regulates expression of stress-related genes.
